# TRPC5
Organism: Homo sapiens
Protein name: Short transient receptor potential channel 5

Ligands in cell-cell communication lists:
CALM1 (Calmodulin-1): listed by CellTalkDB, LIANA consensus, LRdb, OmniPath ligrecextra, iTALK; PMID 15987684
CALM3 (Calmodulin-3): listed by CellTalkDB, LIANA consensus, LRdb, OmniPath ligrecextra, iTALK; PMID 15987684
CALM2 (Calmodulin-2): listed by CellTalkDB, LRdb, OmniPath ligrecextra, iTALK; PMID 15987684
Calcium: listed by MEBOCOST, MetaLinksDB; metabolite receptor; channel; metabolite inhibition; score 939
Cyclic AMP: listed by MetaLinksDB; metabolite activation; score 900
Cyclic GMP: listed by MetaLinksDB; metabolite activation; score 900
Methylprednisolone: listed by MetaLinksDB; metabolite activation
Progesterone: listed by MetaLinksDB; metabolite inhibition